Organism: Homo sapiens

Regulation collected from pathway and interaction resources:
1. E2F4 (Transcription factor E2F4) regulates transcription of [this gene product] [HTRIdb; PMID 17531812]

Intercellular roles and location: adhesion, cell adhesion, extracellular, intracellular, plasma membrane, transmembrane

Target: GGT2P
Identifier: P36268
Protein name: Inactive glutathione hydrolase 2